ModelSEED model template for Gram-positive bacteria, version 7. Each reaction is followed by the functional roles that bring it into a model.

ATP + D-Ribose => ADP + H+ + ribose-5-phosphate (rxn00772; conditional)
  requires: Ribokinase (EC 2.7.1.15)
NAD + beta-D-Glucose <=> NADH + H+ + Gluconolactone (rxn01108; conditional)
  requires: Glucose 1-dehydrogenase (EC 1.1.1.47)
H2O + Gluconolactone => H+ + GLCN (rxn01107; conditional)
  requires: Gluconolactonase (EC 3.1.1.17)
GLCN => H2O + 2-keto-3-deoxygluconate (rxn01121; conditional)
  requires: Gluconate dehydratase (EC 4.2.1.39)
ATP + 2-keto-3-deoxygluconate => ADP + H+ + 2-Keto-3-deoxy-6-phosphogluconate (rxn01123; conditional)
  requires: 2-dehydro-3-deoxygluconate kinase (EC 2.7.1.45) OR 2-dehydro-3-deoxygluconokinase (EC 2.7.1.45)
2-Keto-3-deoxy-6-phosphogluconate => Pyruvate + Glyceraldehyde3-phosphate (rxn03884; conditional)
  requires: 2-dehydro-3-deoxyphosphogluconate aldolase (EC 4.1.2.14)
Glyceraldehyde3-phosphate + Sedoheptulose7-phosphate <=> D-fructose-6-phosphate + D-Erythrose4-phosphate (rxn01333; conditional)
  requires: Transaldolase (EC 2.2.1.2)
NADP + beta-D-Glucose <=> NADPH + H+ + Gluconolactone (rxn01109; conditional)
  requires: Glucose 1-dehydrogenase (EC 1.1.1.47)
NADP + D-Glucose <=> NADPH + H+ + Gluconolactone (rxn04945; conditional)
  requires: Glucose 1-dehydrogenase (EC 1.1.1.47) OR glucose 1-dehydrogenase (NADP+) (EC 1.1.1.119)
O2 + beta-D-Glucose => H2O2 + Gluconolactone (rxn01110; conditional)
Glucosaminate <=> NH3 + 2-keto-3-deoxygluconate (rxn01126; conditional)
2-keto-3-deoxygluconate <=> Pyruvate + D-Glyceraldehyde (rxn15750; conditional)
  requires: 2-dehydro-3-deoxyphosphogluconate aldolase (EC 4.1.2.14) AND 2-dehydro-3-deoxygluconate aldolase (EC 4.1.2-)
NADP + beta-D-Glucose 6-phosphate => NADPH + H+ + 6-phospho-D-glucono-1-5-lactone (rxn01975; conditional)
H2O + 6-phospho-D-glucono-1-5-lactone => H+ + 6-Phospho-D-gluconate (rxn01476; conditional)
  requires: 6-phosphogluconolactonase (EC 3.1.1.31), eukaryotic type OR 6-phosphogluconolactonase (EC 3.1.1.31)
NADP + 6-Phospho-D-gluconate => NADPH + CO2 + D-Ribulose5-phosphate (rxn01115; conditional)
  requires: 6-phosphogluconate dehydrogenase, decarboxylating (EC 1.1.1.44) OR phosphogluconate dehydrogenase (decarboxylating) (EC 1.1.1.44)
deoxyribose-1-phosphate <=> deoxyribose-5-phosphate (rxn01986; conditional)
  requires: Phosphopentomutase (EC 5.4.2.7)
deoxyribose-5-phosphate <=> Acetaldehyde + Glyceraldehyde3-phosphate (rxn00784; conditional)
  requires: Deoxyribose-phosphate aldolase (EC 4.1.2.4)
ATP + Ribose 1,5-bisphosphate => ADP + H+ + PRPP (rxn04651; conditional)
  requires: Ribose 1,5-bisphosphate phosphokinase PhnN (EC 2.7.4.23)
D-Glucose + Q <=> Gluconolactone + QH2 (rxn07122; conditional)
ATP + GLCN => ADP + H+ + 6-Phospho-D-gluconate (rxn01275; conditional)
  requires: Gluconokinase (EC 2.7.1.12)
NAD + 6-Phospho-D-gluconate <=> NADH + 6-Phospho-2-dehydro-D-gluconate (rxn01474; conditional)
NADP + 6-Phospho-D-gluconate <=> NADPH + 6-Phospho-2-dehydro-D-gluconate (rxn01475; conditional)
  requires: 2-ketogluconate 6-phosphate reductase (EC 1.1.1.43)
ATP + 2-Dehydro-D-gluconate => ADP + 6-Phospho-2-dehydro-D-gluconate (rxn01921; conditional)
NADP + GLCN <=> NADPH + H+ + 2-Dehydro-D-gluconate (rxn01277; conditional)
FAD + H+ + GLCN <=> 2-Dehydro-D-gluconate + FADH2 (rxn01279; conditional)
  requires: Gluconate 2-dehydrogenase (EC 1.1.99.3), membrane-bound, gamma subunit AND Gluconate 2-dehydrogenase (EC 1.1.99.3), membrane-bound, cytochrome c AND Gluconate 2-dehydrogenase (EC 1.1.99.3), membrane-bound, flavoprotein
6-Phospho-D-gluconate => H2O + 2-Keto-3-deoxy-6-phosphogluconate (rxn01477; conditional)
  requires: Phosphogluconate dehydratase (EC 4.2.1.12)
ADP + H+ + deoxyribose-5-phosphate <=> ATP + Thyminose (rxn01987; conditional)
  requires: Ribokinase (EC 2.7.1.15)
6-Phospho-D-gluconate => H2O + 2-Dehydro-3-deoxy-D-galactonate 6-phosphate (rxn15296; conditional)
  requires: Phosphogluconate dehydratase (EC 4.2.1.12)

Name of this pathway: Pentose phosphate pathway